Chorismate biosynthesis in Pseudoalteromonas translucida (strain TAC 125)

Class: Metabolic intermediate biosynthesis

Sub-pathway: chorismate from D-erythrose 4-phosphate and phosphoenolpyruvate
Step 2 of 7: 3-dehydroquinate synthase, gene aroB (PSHAa2714), UniProt Q3IJA2, EC 4.2.3.4
  7-phospho-2-dehydro-3-deoxy-D-arabino-heptonate = 3-dehydroquinate + phosphate [RHEA:21968]
  Cofactors: Co(2+), Zn(2+), NAD(+)
  Location: Cytoplasm
  Function: Catalyzes the conversion of 3-deoxy-D-arabino-heptulosonate 7-phosphate (DAHP) to dehydroquinate (DHQ).
  Evidence for the pathway: by sequence model
Step 3 of 7: 3-dehydroquinate dehydratase, gene aroQ (PSHAa0264), UniProt Q3IDT2, EC 4.2.1.10
  3-dehydroquinate = 3-dehydroshikimate + H2O [RHEA:21096]
  Evidence for the pathway: by sequence model
Step 4 of 7: Shikimate dehydrogenase (NADP(+)), gene aroE (PSHAa0031), UniProt Q3IDI6, EC 1.1.1.25
  shikimate + NADP(+) = 3-dehydroshikimate + NADPH + H(+) [RHEA:17737]
  Evidence for the pathway: by sequence model
Step 5 of 7: Shikimate kinase, gene aroK (PSHAa2715), UniProt Q3IJC5, EC 2.7.1.71
  shikimate + ATP = 3-phosphoshikimate + ADP + H(+) [RHEA:13121]
  Cofactors: Mg(2+)
  Location: Cytoplasm
  Function: Catalyzes the specific phosphorylation of the 3-hydroxyl group of shikimic acid using ATP as a cosubstrate.
  Evidence for the pathway: by sequence model
Step 6 of 7: 3-phosphoshikimate 1-carboxyvinyltransferase, gene aroA (PSHAa1423), UniProt Q3ILA2, EC 2.5.1.19
  3-phosphoshikimate + phosphoenolpyruvate => 5-O-(1-carboxyvinyl)-3-phosphoshikimate + phosphate [RHEA:21256]
  Location: Cytoplasm
  Evidence for the pathway: by sequence model
Step 7 of 7: Chorismate synthase, gene aroC (PSHAa0983), UniProt Q3IJ50, EC 4.2.3.5
  5-O-(1-carboxyvinyl)-3-phosphoshikimate = chorismate + phosphate [RHEA:21020]
  Cofactors: FMNH2
  Function: Catalyzes the anti-1,4-elimination of the C-3 phosphate and the C-6 proR hydrogen from 5-enolpyruvylshikimate-3-phosphate (EPSP) to yield chorismate, which is the branch point compound that serves as the starting substrate for the three terminal pathways of aromatic amino acid biosynthesis. This reaction introduces a second double bond into the aromatic ring system.
  Evidence for the pathway: by sequence model
